SINHCAF (family with sequence similarity 60, member A)
Signalling relations curated in SPIKE. Organism: Homo sapiens.

- Upstream: ATM regulates (effect not stated) SINHCAF by phosphorylation [Matsuoka 2007, PMID 17525332]
- Interacts with: GTPBP3 (IP) [PMID 16189514, 16713569]